Reaction: ADP-alpha-D-glucose + D-glucose 6-phosphate = H(+) + ADP + alpha,alpha-trehalose 6-phosphate
Mass and charge balanced.
Compounds:
- ADP-alpha-D-glucose (MNXM1105977; chebi:57498), C16H23N5O15P2, charge -2, SMILES NC1=NC=NC2=C1N=CN2[C@@H]1O[C@H](COP(=O)([O-])OP(=O)([O-])O[C@H]2O[C@H](CO)[C@@H](O)[C@H](O)[C@H]2O)[C@@H](O)[C@H]1O
- D-glucose 6-phosphate (MNXM1364111; chebi:61548), C6H11O9P, charge -2, SMILES O=P([O-])([O-])OC[C@H]1OC(O)[C@H](O)[C@@H](O)[C@@H]1O
- H(+) (MNXM1; mnx:PROTON), H, charge 1, SMILES [H+]
- ADP (MNXM40333; chebi:456216), C10H12N5O10P2, charge -3, SMILES NC1=NC=NC2=C1N=CN2[C@@H]1O[C@H](COP(=O)([O-])OP(=O)([O-])[O-])[C@@H](O)[C@H]1O
- alpha,alpha-trehalose 6-phosphate (MNXM448; chebi:58429), C12H21O14P, charge -2, SMILES O=P([O-])([O-])OC[C@H]1O[C@H](O[C@H]2O[C@H](CO)[C@@H](O)[C@H](O)[C@H]2O)[C@H](O)[C@@H](O)[C@@H]1O

The same reaction in each source database:
- KEGG: ADP-glucose + D-Glucose 6-phosphate <=> ADP + alpha,alpha'-Trehalose 6-phosphate
- MetaCyc: ADP-alpha-D-glucose + D-glucopyranose 6-phosphate => alpha,alpha-trehalose 6-phosphate + ADP + H+
- Rhea: ADP-alpha-D-glucose + D-glucose 6-phosphate = alpha,alpha-trehalose 6-phosphate + ADP + H(+)
- ModelSEED: D-glucose-6-phosphate + ADPglucose = ADP + Trehalose 6-phosphate

Names: ADP-alpha-D-glucose:D-glucose-6-phosphate 1-alpha-D-glucosyltransferase (configuration-retaining); alpha,alpha-trehalose-phosphate synthase (ADP-forming)
EC numbers: 2.4.1.347 (alpha,alpha-trehalose-phosphate synthase (ADP-forming))
Source identifiers: KEGG R11783, MetaCyc RXN-761, Rhea 53880, ModelSEED rxn44329
MetaNetX MNXR121971
